Organism: Mus musculus
Source: miRTarBase
Content: experimentally tested microRNA to target interactions; genes are those of the organism named

Repressed targets with strong evidence (1):
- Tgfbr2 (transforming growth factor, beta receptor II): Immunohistochemistry, In situ hybridization, Luciferase reporter assay, qRT-PCR, Western blot; PMID 26940097

Weak evidence from HITS-CLIP, PMID 21258322 (2):
- Eif2s1 (eukaryotic translation initiation factor 2, subunit 1 alpha)
- Pla2r1 (phospholipase A2 receptor 1)

Weak evidence from HITS-CLIP, PMID 23142080 (1):
- Slc60a1 (solute carrier family 60 member 1)

Weak evidence from HITS-CLIP, PMID 25083871 (4):
- Ecm2 (extracellular matrix protein 2, female organ and adipocyte specific)
- Glt28d2 (glycosyltransferase 28 domain containing 2)
- Liph (lipase H)
- Lrrc75b (leucine rich repeat containing 75B)

microRNA: mmu-miR-196b-5p
